Organism: Plasmodium falciparum 3D7
Source: Malaria Parasite Metabolic Pathways (MPMP)

Proteins in the map:
- PF3D7_0621000

The pathway described above is: vol irbc
